Pathway figure: Metabolic regulation on tumour metastasis
Paper: Regulative Roles of Metabolic Plasticity Caused by Mitochondrial Oxidative Phosphorylation and Glycolysis on the Initiation and Progression of Tumorigenesis. Nan Niu, et al. Int J Mol Sci. 2023 Apr;24(8). PMC10139088, F6
Candidate Homo sapiens genes, from OCR of the figure and alias matching: SNAI1, ZEB1, SNAI2

Caption: Effects of metabolic regulation on tumour metastasis. Glycolysis and Mitochondrial oxidative metabolism jointly contribute to the invasion and migration of tumour cells. Under the condition of sufficient glucose, normoxia, and low LA, glycolytic tumour cells can enable tumour cells to shift to functional mitochondrial oxidation in a manner of activation dependent on AMPK, thus leading to anti-anoikis apoptosis. In addition, glycolytic flux can activate EMT-related molecules SNAI1, SNAI2, TWIST, and ZEB1, and stimulate Yap/YAZ-signaling pathway to drive cell movement. With the starvation of glucose, hypoxia, and increased lactate acid, glycolytic tumour cells can absorb LA and use glutamine for mitochondrial oxidative metabolism. AMPK activated by glycolysis also can enable tumour cells to shift to functional mitochondrial oxidation. The glycolytic tumour cells with glutamine for metabolism showed more aggression, and together with glycolytic tumour cells with glucose for metabolism, both can activate EMT to drive cell metastasis. The dotted arrows represent that there is a multi-step regulatory pathway between the upstream and downstream of molecular events, which is a brief description rather than one-step regulation.
